Organism: Homo sapiens

Components:
ARID1A (AT-rich interactive domain-containing protein 1A, UniProt O14497)
ACTL6A (Actin-like protein 6A, UniProt O96019)
SMARCA4 (SWI/SNF-related matrix-associated actin-dependent regulator of chromatin subfamily A member 4, UniProt P51532)
ACTB (Actin, cytoplasmic 1, UniProt P60709)
SMARCB1 (SWI/SNF-related matrix-associated actin-dependent regulator of chromatin subfamily B member 1, UniProt Q12824)
BCL7A (B-cell CLL/lymphoma 7 protein family member A, UniProt Q4VC05)
PHF10 (PHD finger protein 10, UniProt Q8WUB8)
BCL7C (B-cell CLL/lymphoma 7 protein family member C, UniProt Q8WUZ0)
DPF2 (Zinc finger protein ubi-d4, UniProt Q92785)
SMARCC1 (SWI/SNF complex subunit SMARCC1, UniProt Q92922)
SMARCE1 (SWI/SNF-related matrix-associated actin-dependent regulator of chromatin subfamily E member 1, UniProt Q969G3)
SMARCD1 (SWI/SNF-related matrix-associated actin-dependent regulator of chromatin subfamily D member 1, UniProt Q96GM5)
BCL7B (B-cell CLL/lymphoma 7 protein family member B, UniProt Q9BQE9)

Disease: Coffin-Siris syndrome (CSS) [MONDO:0015452]: a rare congenital multi-systemic genetic disorder characterized by aplasia or hypoplasia of the distal phalanx or nail of the fifth digit, developmental delay, intellectual disability, coarse facial features, and other variable clinical manifestations.; Intellectual disability-sparse hair-brachydactyly syndrome [MONDO:0011053]: a very rare condition of unknown etiology consisting of short stature, hypotrichosis, brachydactyly with cone-shaped epiphyses, epilepsy and severe mental delay. After the initial delineation of this syndrome by Nicolaides and Baraitser in 1993, only five more patients were published in the literature up to now.; Cancer [MONDO:0004992]: a variety of mutations in several subunits can cause a wide range of cancers. Mutations in the BGM homologue BRG1 (P51532) are particularly linked to tumorigenesis.
EC: 3.6.4
PDB structures: 5gjk
Evidence: biological system reconstruction evidence based on inference from background scientific knowledge used in manual assertion (ECO:0005547)
References: PMID 11790558, PMID 18809673, PMID 23644491, PMID 11073988, PMID 9843504, PMID 28408647, PMID 10884406, PMID 9845365, PMID 12620226

Complex: Embryonic stem cell-specific SWI/SNF ATP-dependent chromatin remodeling complex
Complex Portal accession: CPX-1195
Also called: embryonic stem cell-specific SWI/SNF ATP-dependent chromatin remodelling complex; embryonic stem cell-specific SWI/SNF complex; embryonic stem cell-specific SWI/SNF ATP-dependent chromatin remodeling complex; embryonic stem cell-specific BAF ATP-dependent chromatin remodelling complex; embryonic stem cell-specific Brahma complex; es-SWI/SNF complex; embryonic stem cell-specific SWItch/Sucrose Non-Fermentable complex; embryonic stem cell-specific BAF complex; embryonic stem cell-specific BRG1-associated factors complex; embryonic stem cell-specific BRM-associated factors complex; embryonic stem cell-specific mSWI/SNF complex; esBAF complex; escBAF complex; esc-SWI/SNF complex

An ATP-dependent chromatin remodeling complex which is recruited to tissue- and lineage-specific promoters and enhancers of target genes and then alters chromatin structure. The precise process is undefined but the complex appears to reduce the superhelicity of the promoter region DNA around nucleosomes and may produce short DNA loops that are detached from the the nucleosomes, enabling access to the promoter region for a range of transcription factors and the pre-initiation complex (PIC). The complex also plays a role in double-strand break and nucleotide excision repair mechanisms and in the decatenation of newly replicated sister chromatids, a requirement for proper chromosome segregation during mitosis. Also targeted to chromatin by phosphatidylinositol-4,5-bisphosphate which promotes the complex binding to actin filaments. The complex additionally interacts with a range of nuclear receptors and the vitamin D receptor (VDR, P11473) via SMARCD subunits. The embryonic stem cell-specific SWI/SNF complex is critical for self-renewal, maintenance and pluripotency of embryonic stem cells. The lack of subunit ARID1B suggests it primarily acts as a transcriptional repressor but also has the ability to activate some genes. The SWI/SNF complexes have been reported as consisting of 8 to 14 subunits. The embryonic stem cell-specific (esc-)SWI/SNF complex specifically lacks subunits ACTL6B (O94805), ARID1B (Q8NFD5), SMARCA2 (P51531), SMARCC2 (Q8TAQ2) and SMARCD3 (Q6STE5). SMARCD2 (Q92925) may be present in esc-SWI/SNF complexes in which case it probably forms a variant, replacing SMARCD1. BCL7A, BCL7B and BCL7C have been shown to be part of the esc-SWI/SNF complex but may be mutually exclusive and therefore probably forms further variants. Mutations in several subunits affect tissue and developmental processes such as nervous system and cardiac development and maintenance of pluripotency resulting in tumorigenesis or the development of intellectual disorders.

Properties: MW approximately 2 MDa. May contain 2 instances of each subunit as calculated total MW for all subunits is approximately 1 MDa. While the complex is recruited to chromatin by lineage-specific transcription factors it also binds directly to the DNA via several of its subunits, such as ARID1A, SMARCB1 and SMARCE1. SMARCE1 also has DNA binding-bending activity.

Gene Ontology: chromatin (GO:0000785); regulation of G1/S transition of mitotic cell cycle (GO:2000045); positive regulation of double-strand break repair (GO:2000781); regulation of nucleotide-excision repair (GO:2000819); SWI/SNF complex (GO:0016514); chromatin remodeling (GO:0006338); double-stranded DNA binding (GO:0003690); ATPase activity (GO:0016887); regulation of mitotic metaphase/anaphase transition (GO:0030071); ATP binding (GO:0005524); DNA binding, bending (GO:0008301); phosphatidylinositol-4,5-bisphosphate binding (GO:0005546); positive regulation of stem cell population maintenance (GO:1902459); regulation of transcription from RNA polymerase II promoter (GO:0006357); regulation of G0 to G1 transition (GO:0070316); ATPase-dependent chromatin remodeler activity (GO:0140658)